MNXR121054: reaction in the MetaNetX namespace

Reaction: N(omega)-(1-hydroxy-2-oxopropyl)-L-arginine residue = a [protein]-L-lysine-N-2-(4,5-dihydro-4-methyl-1H-imidazol-4,5-diol) + H(+)
Mass and charge balanced.
Compounds:
- N(omega)-(1-hydroxy-2-oxopropyl)-L-arginine residue (MNXM163442; chebi:131708), C9H17N4O3*2, charge 1, SMILES [*]N[C@@H](CCCNC(=[NH2+])NC(O)C(C)=O)C([*])=O
- a [protein]-L-lysine-N-2-(4,5-dihydro-4-methyl-1H-imidazol-4,5-diol) (MNXM164447; metacycM:Protein-Arginine-Imidazolidine), C9H16N4O3*2, charge 0, SMILES [*]N[C@@H](CCCNC1=NC(C)(O)C(O)N1)C([*])=O
- H(+) (MNXM1; mnx:PROTON), H, charge 1, SMILES [H+]

The same reaction in each source database:
- MetaCyc RXN-17635: an Nomega-(1-hydroxy-2-oxopropyl)-[protein]-L-arginine => a [protein]-L-lysine-N-2-(4,5-dihydro-4-methyl-1H-imidazol-4,5-diol) + H+
- ModelSEED rxn42302: Protein-Arginine-Aminocarbinol = H+ + Protein-Arginine-Imidazolidine
